SynGO synapse annotation of Rpl24
Organism: Mus musculus
Type: Gene Ontology causal activity model
Rationale: 14/5/2018 Pim rule: NAS_CPLX_1 rationale: Polyribosomes are present in dendritic spines (PMID:12165474, electron microscopy). RL24 is a generally accepted constituent of the ribosome. No functions of RL24 are known independent from the ribosomal complex. Inference to term 'ribosome (GO:0005840)' part_of 'postsynapse (GO:0098794)' is trivial. C_ref CC: PMID:12165474 (dendritic spine head) P_inf CC: SynGO ID #624 P_inf CC additional: - Bayes et al.(2012), PMID:23071613, TableS1, prep:psd - Distler et al.(2014), PMID:25211037, Table S1, prep:synapse Complex membership: RL24 protein is a fixed member of the 60S ribosomal subunit complex. - Shown in crystal structure (PMID:28138070, see Fig.1, name: el24) - GO annotations to 'structural constituent of ribosome' (ISO and IEA). Experimental description: Briefly adult mouse brains (2-16 months, 20 animals, 10 g wet weight) were homogenized ... p. 915
Gene products: Rpl24

Annotated activities:
1. activity of Rpl24 [author statement without traceable support: PMID 16452087]
   occurs in: ribosome (part of postsynapse) [PMID 16452087]